Ketazolam Drug Metabolism Action Pathway (PW145456)

Organism: Homo sapiens
Category: Drug Action

Compounds and other labels in the diagram
Ketazolam